Text mining of the figure suggests these Homo sapiens genes: LTA, ACOX2, ACOX1, MT-CO1, TES

Caption: Schematic representation of the physiological generation and function of lipid mediators in immunity. Injury to the tissue due to infection, nutritional, metabolic, or mechanical causes results on secretion of phospholipase A2 which acts on the phospholipid layer of the cell membrane generating arachidonic acid (AA). Arachidonic acid is the substrate from which the biologically active lipid mediators belonging to the eicosanoid family are produced due to the activity of enzymes belonging to three families (A) the COX pathway (COX1 COX2) resulting in production of prostaglandins (B) the LOX pathway (5-LOX, 1LOX, 15LOX) resulting in production of leukotriens and lipoxins, and (C) the cytochrome p450 pathway which forms the hydroxyeicosotetranoic acids and the epoxyeicosotrienoic acids. In addition (D) Non-enzymatic lipid peroxidation of AA results in the production of isoprostanes and isoketals. All these lipd mediators have a wide range of biologically significant functions which impact immunity.
Paper: Advances in Cardiovascular Disease Lipid Research Can Provide Novel Insights Into Mycobacterial Pathogenesis. Shyamala Thirunavukkarasu, et al. Front Cell Infect Microbiol. 2019;9:116. PMC6482252, F2
Pathway figure: The physiological generation and function of lipid mediators in immunity
